DNM2
Type: protein
Organism: Homo sapiens
Identifier: P50570
Protein name: Dynamin-2

Curated causal relations that act on it:
1. SNX9 (Sorting nexin-9) up-regulates DNM2 by binding.
  Evidence (PMID 15703209; Homo sapiens, HeLa cell): Snx9 binds directly to bothdynamin-1 anddynamin-2. Moreover by stimulatingdynaminassembly, snx9 stimulatesdynamin's basal gtpase activity and potentiates assembly-stimulated gtpase activity on liposomes.
2. SRC (Proto-oncogene tyrosine-protein kinase Src) up-regulates the activity of DNM2 by phosphorylation at Tyr231 (LLPLRRGyIGVVNRS), Tyr597 (NTEQRNVyKDLRQIE).
  Evidence (PMID 32457704; Homo sapiens): Here, Dyn2 is activated by Src and promotes the induction of endocytosis of the integrins, thus, easing the invasion of the cells. Src tyrosine kinases are themselves activated by phosphorylation at Y424 residue and phosphorylates its substrate Dyn2 at the residues Y231 and Y597.
3. PSTPIP1 (Proline-serine-threonine phosphatase-interacting protein 1) down-regulates DNM2 by binding.
  Evidence (PMID 18480402; Homo sapiens): We show that pstpip1 associates with the regulator of endocytosis, dynamin 2, and pstpip1 expression impairs transferrin uptake and endocytosis
4. SRC (Proto-oncogene tyrosine-protein kinase Src) down-regulates the activity of DNM2 by phosphorylation at Tyr597 (NTEQRNVyKDLRQIE).
  Evidence (PMID 33113375; Mus musculus, NIH-3T3 cell): We used cSrc-transformed NIH 3T3 fibroblasts to examine the effect of mutant Dyn2Y597. Similar to its effect in myotubes, Dyn2Y597F presented reduced enrichment at podosomes, whereas Dyn2Y597E clearly targeted podosome rosettes (Figures S9B and S9C). Moreover, Dyn2Y597F significantly reduced the podosome area, ECM degradation ability, and lifespan of the podosome in cSrc-transformed NIH 3T3 fibroblasts, whereas Dyn2Y597E displayed contradictory effects (Figures S9D–S9G).
5. GDNF (Glial cell line-derived neurotrophic factor) represses the expression of DNM2 by transcriptional regulation (indirect).
  Evidence (PMID 15212950; Rattus norvegicus, neural stem cell): We characterize the network of 43 genes induced by GDNF overproduction of neuronal progenitor cells (ST14A), which mainly regulate migration and differentiation of neuronal progenitor cells. GDNF down-regulates doublecortin, Paf-ah1b (Lis1), dynamin, and a-tubulin, which are involved in neocortical lamination and cytoskeletal reorganization.
6. Calcineurin (complex: PPP3R1, PPP3CA) acts, with unknown effect, on DNM2 by dephosphorylation at Ser764 (LQSASSHsPTPQRRP).
  Evidence (PMID 20496096; Rattus norvegicus): CaN is activated, targeting a set of proteins for dephosphorylation, including dynamin II  We have recently discovered that the ubiquitously expressed dynamin isoform, dynII, is phosphorylated at S764 specifically during mitosis (unpublished data). We now show that S764 is phosphorylated throughout mitosis and is dephosphorylated at the time of cytokinesis(dynII).
7. PP2B (protein family: PPP3CB, PPP3CC, PPP3CA) acts, with unknown effect, on DNM2 by dephosphorylation.
  Evidence (PMID 20496096; Rattus norvegicus; inferred from 70% family members): CaN is activated, targeting a set of proteins for dephosphorylation, including dynamin II  We have recently discovered that the ubiquitously expressed dynamin isoform, dynII, is phosphorylated at S764 specifically during mitosis (unpublished data). We now show that S764 is phosphorylated throughout mitosis and is dephosphorylated at the time of cytokinesis(dynII).
8. PPP3CA (Protein phosphatase 3 catalytic subunit alpha) acts, with unknown effect, on DNM2 by dephosphorylation at Ser764 (LQSASSHsPTPQRRP).
  Evidence (PMID 20496096; Rattus norvegicus): CaN is activated, targeting a set of proteins for dephosphorylation, including dynamin II  We have recently discovered that the ubiquitously expressed dynamin isoform, dynII, is phosphorylated at S764 specifically during mitosis (unpublished data). We now show that S764 is phosphorylated throughout mitosis and is dephosphorylated at the time of cytokinesis(dynII).
9. PPP3CB (Serine/threonine-protein phosphatase 2B catalytic subunit beta isoform) acts, with unknown effect, on DNM2 by dephosphorylation at Ser764 (LQSASSHsPTPQRRP).
  Evidence (PMID 20496096; Rattus norvegicus): CaN is activated, targeting a set of proteins for dephosphorylation, including dynamin II  We have recently discovered that the ubiquitously expressed dynamin isoform, dynII, is phosphorylated at S764 specifically during mitosis (unpublished data). We now show that S764 is phosphorylated throughout mitosis and is dephosphorylated at the time of cytokinesis(dynII).
10. PPP3CC (Serine/threonine-protein phosphatase 2B catalytic subunit gamma isoform) acts, with unknown effect, on DNM2 by dephosphorylation at Ser764 (LQSASSHsPTPQRRP).
  Evidence (PMID 20496096; Rattus norvegicus): CaN is activated, targeting a set of proteins for dephosphorylation, including dynamin II  We have recently discovered that the ubiquitously expressed dynamin isoform, dynII, is phosphorylated at S764 specifically during mitosis (unpublished data). We now show that S764 is phosphorylated throughout mitosis and is dephosphorylated at the time of cytokinesis(dynII).